Band2012_DII-Venus_ReducedModel (BioModels BIOMD0000000414)

Organism: Arabidopsis
Publication: PMID 22393022
Annotated as: GO:0090354, GO:0009958

This model is from the article:
Root gravitropism is regulated by a transient lateral auxin gradient controlled by a tipping-point mechanism.
Band LR, Wells DM, Larrieu A, Sun J, Middleton AM, French AP, Brunoud G, Sato EM, Wilson MH, Péret B, Oliva M, Swarup R, Sairanen I, Parry G, Ljung K, Beeckman T, Garibaldi JM, Estelle M, Owen MR, Vissenberg K, Hodgman TC, Pridmore TP, King JR, Vernoux T, Bennett MJ. Proc Natl Acad Sci U S A.2012 Mar 20;109(12):4668-73 22393022,
Abstract:
Gravity profoundly influences plant growth and development. Plants respond to changes in orientation by using gravitropic responses to modify their growth. Cholodny and Went hypothesized over 80 years ago that plants bend in response to a gravity stimulus by generating a lateral gradient of a growth regulator at an organ's apex, later found to be auxin. Auxin regulates root growth by targeting Aux/IAA repressor proteins for degradation. We used an Aux/IAA-based reporter, domain II (DII)-VENUS, in conjunction with a mathematical model to quantify auxin redistribution following a gravity stimulus. Our multidisciplinary approach revealed that auxin is rapidly redistributed to the lower side of the root within minutes of a 90° gravity stimulus. Unexpectedly, auxin asymmetry was rapidly lost as bending root tips reached an angle of 40° to the horizontal. We hypothesize roots use a "tipping point" mechanism that operates to reverse the asymmetric auxin flow at the midpoint of root bending. These mechanistic insights illustrate the scientific value of developing quantitative reporters such as DII-VENUS in conjunction with parameterized mathematical models to provide high-resolution kinetics of hormone redistribution.
This model corresponds to the simplified model described in the article. It is assumed that, on the timescale of DII-VENUS degradation, the concentrations of auxin, TIR1/AFB, and their complexes can be approximated by quasi-steady-state expressions. This reduced the full model to a single ODE that describes how the DII-VENUS dynamics depend on the auxin influx and four parameter groupings.

Compartments: cell (size 1) GO:0005623

Species
- VENUS: initial 1; UniProt Q940U6 FLU; UniProt Q9XFM0 IAA28

Reactions
1. VENUSproduction (production): (nothing) => VENUS
   rate = p2
   GO:0006412
2. VENUSdecayduetophotobleaching (degradation): VENUS => (nothing)
   rate = lambda_star * p2 * VENUS
   GO:0030163
3. VENUSdecayduetoauxin (degradation): VENUS => (nothing)
   rate = p2 * VENUS / (p1_star * VENUS + qj_star)
   GO:0030163

Parameters
p1_star = 0.056; p2 = 0.0053; lambda_star = 0.52; qj_star = 0.16